Regulon: Rv0135c regulon
Species: Mycobacterium tuberculosis H37Rv
Database: Abasy Atlas
Regulator gene: transcriptional regulator

Activated targets (1):
- Rv0135c, transcriptional regulator: weak evidence

Repressed targets (10):
- Rv2204c, hypothetical protein: weak evidence
- Rv2884, transcriptional regulator: weak evidence
- mmpL9, transmembrane transport protein MmpL9: weak evidence
- cyp138, cytochrome P450 Cyp138: weak evidence
- Rv0520: weak evidence
- Rv3400, hydrolase: weak evidence
- Rv1919c, hypothetical protein: weak evidence
- Rv1815, hypothetical protein: weak evidence
- Rv0749A, hypothetical protein: weak evidence
- Rv3312A, pilin: weak evidence

Targets with no stated sign (121):
- Rv0238, transcriptional regulator: weak evidence
- pstP, phosphoserine/threonine phosphatase PstP: weak evidence
- rsmG, rRNA small subunit methyltransferase G: weak evidence
- Rv3843c, transmembrane protein: weak evidence
- Rv2597, membrane protein: weak evidence
- Rv3863, alanine-rich protein: weak evidence
- Rv1920, membrane protein: weak evidence
- Rv3603c, alanine/leucine-rich protein: weak evidence
- atpE, ATP synthase subunit C: weak evidence
- Rv0061c, hypothetical protein: weak evidence
- celA1, cellulase CelA: weak evidence
- mmpL6, transmembrane transport protein MmpL6: weak evidence
- mmpL4, transmembrane transport protein MmpL4: weak evidence
- cyp142, cytochrome P450 monooxygenase Cyp142: weak evidence
- fas, fatty acid synthase: weak evidence
- mbtE, peptide synthetase: weak evidence
- Rv1870c, hypothetical protein: weak evidence
- modC, molybdenum ABC transporter ATP-binding protein ModC: weak evidence
- Rv1226c, transmembrane protein: weak evidence
- pknA, serine/threonine-protein kinase PknA: weak evidence
- atpA, ATP synthase subunit alpha: weak evidence
- asnB, asparagine synthetase: weak evidence
- Rv1706A, hypothetical protein: weak evidence
- Rv3784, dTDP-glucose 4,6-dehydratase: weak evidence
- Rv2708c, hypothetical protein: weak evidence
- embB, arabinosyltransferase B: weak evidence
- Rv3660c, hypothetical protein: weak evidence
- Rv0448c, hypothetical protein: weak evidence
- ppe1, PPE family protein PPE1: weak evidence
- fadD14, fatty-acid--CoA ligase FadD14: weak evidence
- ftsY, signal recognition particle receptor FtsY: weak evidence
- ftsX, cell division protein FtsX: weak evidence
- Rv3770A: weak evidence
- lipA, lipoyl synthase: weak evidence
- lipB, octanoyltransferase: weak evidence
- sigE, ECF RNA polymerase sigma factor SigE: weak evidence
- sigD, ECF RNA polymerase sigma factor SigD: weak evidence
- Rv0910, toxin: weak evidence
- nrdI, NrdI protein: weak evidence
- espC, ESX-1 secretion-associated protein EspC: weak evidence
- Rv3040c, hypothetical protein: weak evidence
- pks6, membrane bound polyketide synthase: weak evidence
- Rv0750, hypothetical protein: weak evidence
- mce1B, Mce family protein Mce1B: weak evidence
- Rv2507, proline-rich membrane protein: weak evidence
- smc, chromosome partition protein Smc: weak evidence
- Rv3489, hypothetical protein: weak evidence
- Rv2205c, hypothetical protein: weak evidence
- Rv2240c, hypothetical protein: weak evidence
- Rv2645, hypothetical protein: weak evidence
- rpoC, DNA-directed RNA polymerase subunit beta': weak evidence
- rpoB, DNA-directed RNA polymerase subunit beta: weak evidence
- Rv3337, pseudo: weak evidence
- Rv3049c, monooxygenase: weak evidence
- Rv3338: weak evidence
- mshB, 1D-myo-inositol 2-acetamido-2-deoxy-alpha-D-glucopyranoside deacetylase: weak evidence
- mazF2, toxin MazF2: weak evidence
- vapC27, ribonuclease VapC27: weak evidence
- espG2, ESX-2 secretion-associated protein EspG2: weak evidence
- Rv1518, hypothetical protein: weak evidence
- Rv1517, hypothetical protein: weak evidence
- Rv2927c, hypothetical protein: weak evidence
- drrA, daunorubicin ABC transporter ATP-binding protein DrrA: weak evidence
- rpsL, 30S ribosomal protein S12: weak evidence
- rpsI, 30S ribosomal protein S9: weak evidence
- fadD22, p-hydroxybenzoyl--AMP ligase: weak evidence
- Rv0505c, phosphoserine phosphatase SerB: weak evidence
- Rv0095c, hypothetical protein: weak evidence
- Rv1112, GTP-binding protein: weak evidence
- Rv1615, membrane protein: weak evidence
- acrA1, acyl-CoA-reductase AcrA: weak evidence
- Rv1116, hypothetical protein: weak evidence
- Rv3857c, membrane protein: weak evidence
- Rv2307D, hypothetical protein: weak evidence
- Rv3661, hypothetical protein: weak evidence
- Rv0223c, aldehyde dehydrogenase: weak evidence
- Rv3896c, hypothetical protein: weak evidence
- Rv3267, hypothetical protein: weak evidence
- Rv2067c, hypothetical protein: weak evidence
- Rv0828c, deaminase: weak evidence
- rpmA, 50S ribosomal protein L27: weak evidence
- mmpS4, membrane protein MmpS4: weak evidence
- mmpS2, membrane protein MmpS2: weak evidence
- Rv1592c, hypothetical protein: weak evidence
- Rv1707, transmembrane protein: weak evidence
- Rv3463, hypothetical protein: weak evidence
- cbs, cystathionine beta-synthase: weak evidence
- Rv0885, hypothetical protein: weak evidence
- irtA, iron ABC transporter ATP-binding protein/permease IrtA: weak evidence
- Rv0310c, hypothetical protein: weak evidence
- dxr, 1-deoxy-D-xylulose 5-phosphate reductoisomerase: weak evidence
- Rv1804c, hypothetical protein: weak evidence
- fabG, short-chain type dehydrogenase/reductase: weak evidence
- prs, ribose-phosphate pyrophosphokinase: weak evidence
- Rv3519, hypothetical protein: weak evidence
- Rv0492A, hypothetical protein: weak evidence
- Rv2709, transmembrane protein: weak evidence
- ettA, macrolide ABC transporter ATP-binding protein: weak evidence
- Rv0988, hypothetical protein: weak evidence
- Rv2699c, hypothetical protein: weak evidence
- TB16.3, hypothetical protein: weak evidence
- pnp, bifunctional guanosine pentaphosphate synthetase/polyribonucleotide nucleotidyltransferase: weak evidence
- trpS, tryptophan--tRNA ligase: weak evidence
- Rv1671, membrane protein: weak evidence
- qcrC, ubiquinol-cytochrome C reductase cytochrome subunit C: weak evidence
- whiB7, transcriptional regulator WhiB7: weak evidence
- pbpA, penicillin-binding protein PbpA: weak evidence
- whiB1, transcriptional regulator WhiB1: weak evidence
- Rv1111c, hypothetical protein: weak evidence
- ppe59, PPE family protein PPE59: weak evidence
- Rv3729, transferase: weak evidence
- Rv0942, hypothetical protein: weak evidence
- Rv3363c, hypothetical protein: weak evidence
- Rv0829: weak evidence
- Rv1556, HTH-type transcriptional regulator: weak evidence
- Rv3684, lyase: weak evidence
- PE19, PE family protein PE19: weak evidence
- Rv0316, muconolactone isomerase: weak evidence
- Rv0097, oxidoreductase: weak evidence
- topA, DNA topoisomerase I: weak evidence
- Rv0311, hypothetical protein: weak evidence
